CYB5R3
Organism: Homo sapiens
Identifier: P00387
Protein name: NADH-cytochrome b5 reductase 3

Regulation collected from pathway and interaction resources:
Signalling regulators without a cited paper, each activates CYB5R3: AGER, MOK, RHOA [KEGG]
AR (Androgen receptor) regulates transcription of CYB5R3 [HTRIdb; PMID 20610535]
Binding partners, no direction known: CYB5R3 [HINT, HPRD; PMID 36543799, 4403130]; CYCS [HPRD, SPIKE; PMID 4403130, 16713569]; FUNDC2 [HINT, HuRI, IntAct; PMID 33961781, 32296183]; STOM [HINT, HuRI, IntAct; PMID 33961781, 32296183]

Intercellular roles and location: ecm, extracellular, intracellular, transmembrane, transmembrane predicted